glutathione-mediated detoxification II

Organisms with evidence: Arabidopsis thaliana
Source: PlantCyc 17.0

Reactions in order:
1. glutathione + RX => a glutathione-S-conjugate + HX (EC 2.5.1.18; GSHTRAN-RXN)
   enzyme: glutathione S-transferase [Arabidopsis thaliana], encoded by GSTU19 (AT1G78380), AT2G47730, GSTU24 (AT1G17170)
   enzyme: glutathione transferase [Arabidopsis thaliana], encoded by AT2G47730, AT2G29450, GSTU26 (AT1G17190), ATGSTF1, AT4G02520
   enzyme: glutathione S-transferase [EC:2.5.1.18] [Chlamydomonas reinhardtii], encoded by estExt_fgenesh2_pg.C_600051 (CHLREDRAFT_194226); evidence: PMID 15998802, 17932292. Note: glutathione S-transferase, putative glutathione S-transferase P(GST class-pi) (GTP); (GTP_CHLRE); found in the flagellar proteome MapMan: 26.9 misc.glutathione S transferases
2. a glutathione-S-conjugate [in] + ATP [in] + H2O [in] => a glutathione-S-conjugate [out] + ADP [in] + phosphate [in] + H+ [in] (EC 7.6.2.3; TRANS-RXN-358)
   no enzyme is linked to this step in the database
3. a glutathione-S-conjugate + H2O => an (L-cysteinylglycine)-S-conjugate + L-glutamate (EC 3.4.19.13; RXN-6641)
   enzyme: γ-glutamyl transpeptidase [Arabidopsis thaliana], encoded by AT4G29210; located in vacuole; evidence: PMID 17316176, 18768907. Note: The cDNA (GGT4) encoding γ-glutamyltransferase (syn. γ-glutamyl transpeptidase, EC 2.3.2.2) was identified and its physiological role and impact investigated in Arabidopsis thaliana. The protein is considered a key enzyme involved in the degradation of glutathione cleaving the γ-peptide bond between glutamate and cysteine. Although seemingly expressed throughout the plant it has its highest activity in roots. It has been proposed that GGT4 may contribute to xenobiotics metabolism by processing the sequestration and further metabolism of glutathione conjugates. GGT4 is specifically expressed in vacuoles which distinguished it from the apoplastic GGT1 and GGT2. Please note: This gene / enzyme was originally referred to as GGT3 in [PMID 17316176], however, the authors later called it GGT4, in keeping with the nomeclature used in [PMID 17545509, 17561001].
   enzyme: glutathione-toxin conjugate-γ-glutamyl hydrolase [Glycine max], encoded by GGH; evidence: PMID 8912628. Note: The gene encoding γ-glutamyl hydrolase from Glycine max (soybean plant) was found by homology to the rat sequence. The gene is expressed only in young plants (less than two weeks old), and the protein is found throughout the plant in all actively growing tissue. The role of this enzyme in the plant has not been investigated. Preliminary sequence analysis suggests that the gene encodes a hydrophobic signal peptide.
4. an (L-cysteinylglycine)-S-conjugate + H2O => an L-cysteine-S-conjugate + glycine (EC 3.4.13.23; RXN-6642)
   no enzyme is linked to this step in the database
5. an L-cysteine-S-conjugate + H2O => a thiol + pyruvate + ammonium (EC 4.4.1.13; RXN-6763)
   enzyme: cysteine-S-conjugate C-S lyase [Arabidopsis thaliana], gene not recorded; evidence: PMID 18522943. Note: Conversion of a xenobiotic (fenclorim) cysteine-S-conjugate to its corresponding S-methylated xenobiotic was detected in extracts from Arabidopsis cell suspension culture in a protein-dependent manner, in the presence of SAM. No thiol intermediate was detected suggesting that the C-S lyase and methyltransferase must act in a closely coordinated manner in the conversion. The combined enzyme activities were greatly enhanced in cells treated with fenclorim. No gene has been identified for either of the enzyme activity.
   enzyme: cysteine-S-conjugate β-lyase [Arabidopsis thaliana], encoded by AT3G57050; inhibited by (2S,3E)-2-amino-4-(2-aminoethoxy)but-3-enoate; located in chloroplast; evidence: PMID 8973544, 11402193. Note: The Km for substrate cystathionine is 0.22 mM.
6. S-adenosyl-L-methionine + a thiol => S-adenosyl-L-homocysteine + a methyl thioether + H+ (EC 2.1.1.9; THIOL-S-METHYLTRANSFERASE-RXN)
   enzyme: thiol S-methyltransferase [Arabidopsis thaliana], gene not recorded; evidence: PMID 18522943. Note: Conversion of a xenobiotic (fenclorim) cysteine-S-conjugate to its corresponding S-methylated xenobiotic was detected in extracts from Arabidopsis cell suspension culture in a protein-dependent manner, in the presence of SAM. No thiol intermediate was detected suggesting that the C-S lyase and methyltransferase must act in a closely coordinated manner in the conversion. The combined enzyme activities were greatly enhanced in cells treated with fenclorim. No gene has been identified for either of the enzyme activity.
   enzyme: thiol methyltransferase [Brassica oleracea], gene not recorded; evidence: PMID 10933880. Note: A protein fraction rich in thiol methyl transferase (TMT) activity from Brassica oleracea was purified by affinity chromotography on adenosine agarose column which preferentially bound TMT. The individual isoforms were separated by HPLC. The enzyme has a Bi Bi kinetic mechanism where the S-adenosyl-L-methionine is the first substrate and the S-adenosyl-L-homocysteine is the last product to be released. This enzyme (isoform III) methylates thiocyanate, organic thiols and bisulphides.
   enzyme: thiol methyltransferase [Brassica oleracea], gene not recorded; evidence: PMID 10933880. Note: A protein fraction, rich in thiol methyl transferase (TMT) activity from Brassica oleracea was purified by affinity chromotography on adenosine agarose column which preferentially bound TMT. The individual isoforms were separated by HPLC. The enzyme has a Bi Bi kinetic mechanism where S-adenosyl-L-methionine is the first substrate and the S-adenosyl-L-homocysteine is the last product to be released. This enzyme (isoform V) methylates thiocyanate, organic thiols and bisulphides.
   enzyme: thiol methyltransferase [Brassica oleracea], gene not recorded; evidence: PMID 10933880. Note: A protein fraction rich in thiol methyl transferase (TMT) activity was purified from Brassica oleracea by affinity chromotography on adenosine agarose column which preferentially bound TMT. The individual isoforms were separated by HPLC. The enzyme has a Bi Bi kinetic mechanism where S-adenosyl-L-methionine is the first substrate and the S-adenosyl-L-homocysteine is the last product to be released. This enzyme (isoform II) methylates thiocyanate, organic thiols and bisulphides.
7. a glutathione-S-conjugate + H2O => a [γ-glutamyl-L-cysteine]-S-conjugate + glycine (EC 3.4.17.25; RXN-12532)
   enzyme: glutathione S-conjugate carboxypeptidase [Arabidopsis thaliana], encoded by AT5G44070. Note: Heterologous expression and in vitro analysis of the Arabidopsis phytochelatin synthase (PCS1) indicated that it has dual functions, formation of phytochelatins and degradation of glutathione-S-conjugates (GS-conjugates). The former role is the result of γ-glutamylcysteine transpeptidation onto glutathione or isoglutathiones, the catalytic role reflects transpeptidation of S-glutamylcysteinyl-adducts onto water. The catalytic conversion was shown efficiently reduced by increasing glutathione concentrations. Under comparable assay conditions, the catalytic role was two times more efficient than the phytochelatin synthesis role. Several GS-conjugates were metabolized by the Arabidopsis PCS1, including bimane-GS, benzyl-GS, nitrobenzyl-GS, and phenylbenzyl-GS.
   follows step 1
8. a [γ-glutamyl-L-cysteine]-S-conjugate + H2O => an L-cysteine-S-conjugate + L-glutamate (EC 3.4.13; RXN-12533)
   no enzyme is linked to this step in the database
9. an L-cysteine-S-conjugate + malonyl-CoA => an N-malonyl-L-cysteine-S-conjugate + coenzyme A + H+ (EC 2.3.1; RXN-12534)
   enzyme: cysteine-S-conjugate N-malonyl transferase [Arabidopsis thaliana], gene not recorded
   follows step 4

Genes (12): GSTU19, AT2G47730, GSTU24, AT2G29450, estExt_fgenesh2_pg.C_600051, GSTU26, ATGSTF1, AT4G02520, AT4G29210, GGH, AT3G57050, AT5G44070

Identifier: PWY-6842
Pathway class: Detoxification
Expected taxonomic range: Viridiplantae
References: PMID 18522943, 17561001, 12620355

Summary:
Glutathion plays an important role in cellular redox control and detoxification of heavy metals, electrophilic xenobiotics, and toxic side products of normal plant metabolism. The detoxification process starts with the formation of glutathione conjugates (GS-conjugates). This occurs in the cytosol. The subsequent degradation of GS-conjugates may occur in either cytosol or vacuole. In Arabidopsis, the degradation routes are different in the two subcellular locations. In the vacuole, the initial step of GS-conjugates degradation is catalyzed by γ-glutamyl transpeptidase, which removes the N-terminal glutamate residue [PMID 17561001]. This is also found to be the case in GS-conjugates degradation in human and animals. In the cytosol, however, the process starts with removal of the C-terminal glycine [PMID 12620355]. So far this is only found in higher plants. Nonetheless, both routes lead to the common intermediate Cys-S-conjugates. Less is known about further degradation of Cys-S-conjugates. A major enzyme activity has been detected in an Arabidopsis cell culture that is involved in malonylation of Cys-S-conjugates to form N-malonyl-Cys-S-conjugates [PMID 18522943]. In contrast, in human and animals, Cys-S-conjugates are acetylated to form N-acetyl-Cys-S-conjugates. In the Arabidopsis cell culture, a small portion of Cys-S-conjugates were converted to methyl thiolethers by the concerted action of a C-S lyase and a methyltransferase [PMID 18522943].
